Reaction: 2 H(+) + 2 O2 + 2 NADPH + 13-hydroxy-alpha-tocopherol = 13'-carboxy-alpha-tocopherol + 2 NADP(+) + 3 H2O
Mass and charge balanced.

The same reaction in each source database:
- BiGG: 3 H2O H2O + 2 Nicotinamide adenine dinucleotide phosphate + 13'-carboxy-alpha-tocopherol = H+ + 2 Nicotinamide adenine dinucleotide phosphate - reduced + 2 O2 O2 + 13'-hydroxy-alpha-tocopherol
- VMH: 2 O2 + h + 2 Nicotinamide adenine dinucleotide phosphate - reduced + 13-hydroxy-alpha-tocopherol => 3 Water + 2 Nicotinamide adenine dinucleotide phosphate + 13-carboxy-alpha-tocopherol

Names: RE2383

Source identifiers: BiGG RE2383C, BiGG RE2383R, VMH RE2383C, VMH RE2383R
MetaNetX MNXR103662
